Pathway figure: The mechanisms underlying contributions of YAP/TAZ/Beta-catenin to the spinal central sensitization after nerve injury and regulation of dCTB on YAP/TAZ/Beta-catenin and Hippo signaling pathways
Paper: Inhibition of YAP/TAZ Activity in Spinal Cord Suppresses Neuropathic Pain. Ni Xu, et al. J Neurosci. 2016 Sep 28;36(39):10128-10140. PMC6705574, F8
Candidate Homo sapiens genes, from OCR of the figure and alias matching: LPA, MST1, APC, CTNNB1, GSK3B, LATS1, LATS2, ACTB

Caption: Schematic representation of the mechanisms underlying contributions of YAP/TAZ/β-catenin to the spinal central sensitization after nerve injury and regulation of dCTB on YAP/TAZ/β-catenin and Hippo signaling pathways. The flowchart illustrates the possible pathways for nuclear activity of YAP/TAZ. Inhibition of YAP/TAZ activity results in analgesia. The small molecule dCTB that we newly synthesized can effectively inhibit YAP/TAZ activity by activating the Hippo signaling pathway through increasing the phosphorylation of LATS.
